LMTK2 (Homo sapiens): relations recorded in HumanCyc
Pathway Commons derived these pairs by rule from the database's reactions. Any PMIDs belong to those reactions, and may not test the pair.

LMTK2 catalyses a step that follows the step catalysed by OGA [PMID 11788610].